RAD18: innate immunity interactions
Curated in InnateDB. Organism: Homo sapiens.

RAD18 physically interacts with UBC (physical interaction). protein array, PMID 19285159; pull down, PMID 19850743; pull down, PMID 19285159; pull down, PMID 17550899; pull down, PMID 25162118
ZFP41 interacts with RAD18 (physical association). anti tag coimmunoprecipitation, epithelial cell, embryonic kidney cell line, PMID 26186194
ZNF501 interacts with RAD18 (physical association). anti tag coimmunoprecipitation, epithelial cell, embryonic kidney cell line, PMID 26186194